Glycerol degradation via glycerol kinase pathway in Acidovorax ebreus (strain TPSY) (Diaphorobacter sp. (strain TPSY))

Class: Polyol metabolism

Sub-pathway: sn-glycerol 3-phosphate from glycerol
Step 1 of 1: Glycerol kinase, gene glpK (Dtpsy_0373), UniProt B9MBT7, EC 2.7.1.30
  glycerol + ATP = sn-glycerol 3-phosphate + ADP + H(+) [RHEA:21644]
  Regulation: Inhibited by fructose 1,6-bisphosphate (FBP).
  Evidence for the pathway: by sequence model
